Heterocycle-Based Multicomponent Reactions in Drug Discovery: From Hit Finding to Rational Design
Heterocycle-Based Multicomponent Reactions in Drug Discovery: From Hit Finding to Rational Design. Pau Nadal Rodríguez, et al. Biomedicines. 2022 Jul;10(7):1488. PMC9313418, F5

MCR-based antiparasitic agents. (a) Imidazolium salt MLB with antiparasitic activity against Chagas disease. (b) MCR pathway to tetrasubstituted imidazolium salts. (c) Biological activities of promising derivatives. (d) Benzimidazolium salt MLJ with mild antiparasitic activity against Chagas disease. (e) TMSCl-promoted MCR synthesis of benzimidazolium salts. (f) Biological activities of selected derivatives.
